EC 3.5.1.108: UDP-3-O-acyl-N-acetylglucosamine deacetylase (BRENDA) (part 4 of 8)
Reaction: UDP-3-O-[(3R)-3-hydroxymyristoyl]-N-acetyl-alpha-D-glucosamine + H2O = UDP-3-O-[(3R)-3-hydroxymyristoyl]-alpha-D-glucosamine + acetate

Robinet, J.J.; Gauld, J.W. DFT investigation on the mechanism of the deacetylation reaction catalyzed by LpxC (2008), J. Phys. Chem. B, 112, 3462-3469.
Organisms: Aquifex aeolicus
Natural substrates and products: UDP-3-O-((R)-3-hydroxymyristoyl)-N-acetylglucosamine + H2O -> UDP-3-O-((R)-3-hydroxymyristoyl)-D-glucosamine + acetate (LpxC is a key enzyme in the biochemical synthesis of Lipid A)
Substrates and products: UDP-3-O-((R)-3-hydroxymyristoyl)-N-acetylglucosamine + H2O -> UDP-3-O-((R)-3-hydroxymyristoyl)-D-glucosamine + acetate (the mechanism of LpxC proceeds via four steps: (1) initial hydroxylation of the substrates carbonyl carbon to give a gem-diolate intermediate, (2) protonation of the amide nitrogen by the histidine His265-H+, (3) a barrier-less change in the active site-intermediate hydrogen-bond network and finally, (4) C-N bond cleavage. The rate-determining step of the mechanism of LpxC is the initial hydroxylation while the final C-N bond cleavage occurs with an overall barrier of 23.6 kJ/mol. LpxC uses a general acid/base pair mechanism as indicated by the fact that both His265-H+ and Glu78 are accordingly involved)
Metals and ions: Zn2+ (the substrate preferentially coordinates to the active site Zn2+ via its carbonyl oxygen between a Zn2+-bound H2O and an adjacent threonine. Furthermore, upon substrate binding a nearby Glu78 residue is found to readily deprotonate the remaining Zn2+-bound H2O)
Names used: LpxC

Coggins, B.E.; Li, X.; McClerren, A.L.; Hindsgaul, O.; Raetz, C.R.; Zhou, P. Structure of the LpxC deacetylase with a bound substrate-analog inhibitor (2003), Nat. Struct. Biol., 10, 645-651.
Organisms: Aquifex aeolicus
Natural substrates and products: UDP-3-O-((R)-3-hydroxymyristoyl)-N-acetylglucosamine + H2O -> UDP-3-O-((R)-3-hydroxymyristoyl)-D-glucosamine + acetate (LpxC catalyzes the first committed step in the biosynthesis of lipid A, the hydrophobic anchor of lipopolysaccharide (LPS) that constitutes the outermost monolayer of Gram-negative bacteria. As LpxC is crucial for the survival of Gram-negative organisms and has no sequence homology to known mammalian deacetylases or amidases)
Substrates and products: UDP-3-O-((R)-3-hydroxymyristoyl)-N-acetylglucosamine + H2O -> UDP-3-O-((R)-3-hydroxymyristoyl)-D-glucosamine + acetate
Metals and ions: Zn2+ (the solution structure of LpxC in complex with the substrate-analog inhibitor 1,5-anhydro-2-C-(carboxymethyl-N-hydroxyamide)-2-deoxy-3-O-myristoyl-D-glucitol, reveals a novel alpha/beta fold, a unique zinc-binding motif and a hydrophobic passage that captures the acyl chain of the inhibitor)
Inhibitors (-): 1,5-anhydro-2-C-(carboxymethyl-N-hydroxyamide)-2-deoxy-3-O-myristoyl-D-glucitol (the solution structure of LpxC in complex with the substrate-analog inhibitor 1,5-anhydro-2-C-(carboxymethyl-N-hydroxyamide)-2-deoxy-3-O-myristoyl-D-glucitol, reveals a novel alpha/beta fold, a unique zinc-binding motif and a hydrophobic passage that captures the acyl chain of the inhibitor)
Variants: K227E (completely inactive mutant enzyme)

Whittington, D.A.; Rusche, K.M.; Shin, H.; Fierke, C.A.; Christianson, D.W. Crystal structure of LpxC, a zinc-dependent deacetylase essential for endotoxin biosynthesis (2003), Proc. Natl. Acad. Sci. USA, 100, 8146-8150.
Organisms: Aquifex aeolicus
Protein: lpxC (O67648)
Metals and ions: Zn2+ (zinc-binding motif. The catalytic zinc ion resides at the base of an active-site cleft and adjacent to a hydrophobic tunnel occupied by a fatty acid)
Crystal structure: crystallization at 21°C, a sitting drop containing 0.005 ml of protein solution (2.2 mg/ml LpxC, 25 mM Hepes (pH 7.0), 50 mM NaCl, 10 mM magnesium acetate, and 0.5 mM ZnSO4) is equilibrated against a 0.5 ml reservoir of 0.8 M NaCl/0.1 M Hepes (pH 7.0). Crystals of dimensions 0.3 * 0.1 * 0.05 mm3 appear in 5-7 days, larger crystals of dimensions 0.6 * 0.2 * 0.2 mm3 are obtained by macroseeding
Names used: LpxC; UDP-(3-O-(R-3-hydroxymyristoyl))-N-acetylglucosamine deacetylase

Barb, A.W.; Jiang, L.; Raetz, C.R.; Zhou, P. Structure of the deacetylase LpxC bound to the antibiotic CHIR-090: Time-dependent inhibition and specificity in ligand binding (2007), Proc. Natl. Acad. Sci. USA, 104, 18433-18438.
Organisms: Aquifex aeolicus, Escherichia coli, Rhizobium leguminosarum
Protein: lpxC (O67648) [Aquifex aeolicus]; lpxC (Q1ME43) [Rhizobium leguminosarum]
Inhibitors (-): (R)-3-(5,8-dihydronaphthalen-2-yl)-N-hydroxy-2-(naphthalene-2-sulfonamido)propanamide [Escherichia coli, Rhizobium leguminosarum]; (S)-N-(1-(2-(3,4-dimethoxy-5-propylphenyl)-4,5-dihydrooxazol-4-yl)vinyl)hydroxylamine [Escherichia coli, Rhizobium leguminosarum]; (S)-N-(1-(2-(3,4-dimethoxy-5-propylphenyl)-4,5-dihydrooxazol-4-yl)vinyl)hydroxylamine and (R)-3-(5,8-dihydronaphthalen-2-yl)-N-hydroxy-2-(naphthalene-2-sulfonamido)propanamide do not inhibit Aquifex aeolicus LpxC [Aquifex aeolicus]; no evidence of time-dependent inhibition is observed in assays with either the wild-type or mutants [Rhizobium leguminosarum]; N-((2S,3R)-3-hydroxy-1-(hydroxyamino)-1-oxobutan-2-yl)-4-((4-(morpholinomethyl)phenyl)ethynyl)benzamide (as effectively as ciprofloxacin or tobramycin) [Aquifex aeolicus, Escherichia coli]; N-((2S,3R)-3-hydroxy-1-(hydroxyamino)-1-oxobutan-2-yl)-4-((4-(morpholinomethyl)phenyl)ethynyl)benzamide (wild-type is insensitive to N-((2S,3R)-3-hydroxy-1-(hydroxyamino)-1-oxobutan-2-yl)-4-((4-(morpholinomethyl)phenyl)ethynyl)benzamide) [Rhizobium leguminosarum]
Ki: 0.000003 mM for N-((2S,3R)-3-hydroxy-1-(hydroxyamino)-1-oxobutan-2-yl)-4-((4-(morpholinomethyl)phenyl)ethynyl)benzamide (W206Q/S214G mutant) [Rhizobium leguminosarum]; 0.0000035 mM for N-((2S,3R)-3-hydroxy-1-(hydroxyamino)-1-oxobutan-2-yl)-4-((4-(morpholinomethyl)phenyl)ethynyl)benzamide (S214G mutant) [Rhizobium leguminosarum]; 0.000004 mM for N-((2S,3R)-3-hydroxy-1-(hydroxyamino)-1-oxobutan-2-yl)-4-((4-(morpholinomethyl)phenyl)ethynyl)benzamide (wild-type) [Escherichia coli]; 0.000005 mM for N-((2S,3R)-3-hydroxy-1-(hydroxyamino)-1-oxobutan-2-yl)-4-((4-(morpholinomethyl)phenyl)ethynyl)benzamide (Q202W/G210S mutant) [Escherichia coli]; 0.000053 mM for (S)-N-(1-(2-(3,4-dimethoxy-5-propylphenyl)-4,5-dihydrooxazol-4-yl)vinyl)hydroxylamine (wild-type) [Escherichia coli]; 0.000069 mM for (R)-3-(5,8-dihydronaphthalen-2-yl)-N-hydroxy-2-(naphthalene-2-sulfonamido)propanamide (wild-type) [Escherichia coli]; 0.000086 mM for (R)-3-(5,8-dihydronaphthalen-2-yl)-N-hydroxy-2-(naphthalene-2-sulfonamido)propanamide (Q202W/G210S mutant) [Escherichia coli]; 0.00034 mM for N-((2S,3R)-3-hydroxy-1-(hydroxyamino)-1-oxobutan-2-yl)-4-((4-(morpholinomethyl)phenyl)ethynyl)benzamide (wild-type) [Rhizobium leguminosarum]; 0.00034 mM for (S)-N-(1-(2-(3,4-dimethoxy-5-propylphenyl)-4,5-dihydrooxazol-4-yl)vinyl)hydroxylamine (Q202W/G210S mutant) [Escherichia coli]; 0.0007 mM for (R)-3-(5,8-dihydronaphthalen-2-yl)-N-hydroxy-2-(naphthalene-2-sulfonamido)propanamide (W206Q/S214G mutant) [Rhizobium leguminosarum]; 0.0058 mM for (R)-3-(5,8-dihydronaphthalen-2-yl)-N-hydroxy-2-(naphthalene-2-sulfonamido)propanamide (wild-type) [Rhizobium leguminosarum]; 0.11 mM for (S)-N-(1-(2-(3,4-dimethoxy-5-propylphenyl)-4,5-dihydrooxazol-4-yl)vinyl)hydroxylamine (W206Q/S214G mutant) [Rhizobium leguminosarum]; 0.38 mM for (S)-N-(1-(2-(3,4-dimethoxy-5-propylphenyl)-4,5-dihydrooxazol-4-yl)vinyl)hydroxylamine (wild-type) [Rhizobium leguminosarum]
Variants: Q202W/G210S (less sensitive to N-((2S,3R)-3-hydroxy-1-(hydroxyamino)-1-oxobutan-2-yl)-4-((4-(morpholinomethyl)phenyl)ethynyl)benzamide than wild-type, that is inhibited about 75% by 4 nM N-((2S,3R)-3-hydroxy-1-(hydroxyamino)-1-oxobutan-2-yl)-4-((4-(morpholinomethyl)phenyl)ethynyl)benzamide) [Escherichia coli]; S214G (completely inhibited by 0.5 microM N-((2S,3R)-3-hydroxy-1-(hydroxyamino)-1-oxobutan-2-yl)-4-((4-(morpholinomethyl)phenyl)ethynyl)benzamide, wild-type under the same conditions 50% inhibited) [Rhizobium leguminosarum]; T179A (LpxC mutant is less sensitive to N-((2S,3R)-3-hydroxy-1-(hydroxyamino)-1-oxobutan-2-yl)-4-((4-(morpholinomethyl)phenyl)ethynyl)benzamide inhibition) [Aquifex aeolicus]; W206Q/S214G (completely inhibited by 0.5 microM N-((2S,3R)-3-hydroxy-1-(hydroxyamino)-1-oxobutan-2-yl)-4-((4-(morpholinomethyl)phenyl)ethynyl)benzamide, wild-type under the same conditions 50% inhibited) [Rhizobium leguminosarum]
Names used: deacetylase LpxC [Escherichia coli, Aquifex aeolicus, Rhizobium leguminosarum]; LpxC [Escherichia coli, Aquifex aeolicus, Rhizobium leguminosarum]; UDP-3-O-(R-3-hydroxyacyl)-N-acetylglucosamine deacetylase [Escherichia coli, Aquifex aeolicus, Rhizobium leguminosarum]

Mochalkin, I.; Knafels, J.D.; Lightle, S. Crystal structure of LpxC from Pseudomonas aeruginosa complexed with the potent BB-78485 inhibitor. (2008), Protein Sci., 17, 450-457.
Organisms: Pseudomonas aeruginosa
Protein: lpxC (P47205)
Inhibitors (-): (2R)-N-hydroxy-3-naphthalen-2-yl-2-[(naphthalen-2-ylsulfonyl)amino]propanamide (potent inhibitor, shows antibacterial activity against a wide range of Gram-negative pathogens, binding mode)
Crystal structure: 1.9 A resolution crystal structure of LpxC complexed with (2R)-N-hydroxy-3-naphthalen-2-yl-2-[(naphthalen-2-ylsulfonyl)amino]propanamide
Cloning: the paLpxC (residues 1-299, C40S) is cloned from genomic DNA by polymerase chain reaction and inserted into pPW4 expression vectors. The recombinant paLpxC is overexpressed
Names used: LpxC; UDP-3-O-(R-3-hydroxymyristoyl)-N-acetylglucosamine deacetylase

Ko, Y.; Chen, C.; Shieh, C.; Liu, Y. Simultaneous purification and immobilization of D-hydantoinase on the immobilized metal affinity membrane via coordination bonds (2012), Biochem. Eng. J., 61, 20-27.
Organisms: Escherichia coli
Application: synthesis (construction of immobilized metal affinity membrane via coupling of epichlorohydrin, iminodiacetic acid, and nickel ion on a regenerated cellulose membrane. The D-hydantoin-hydrolyzing enzyme harboring a poly-His tagged residue is immobilized on the prepared membrane. By employing a membrane with nickel ion of 155.5 micromol/disc immersed in 0.1 M Tris-HCl buffer pH 8, with 0.8 M sodium chloride, an enzyme activity of 4.2 U/disc is obtained. The immobilized DHTase membrane can achieve a larger pH and thermaltolerance range than the free enzyme. 99% of enzyme activity can be retained after 15 repeated uses)
Names used: DHTase

Hernick, M.; Gattis, S.G.; Penner-Hahn, J.E.; Fierke, C.A. Activation of Escherichia coli UDP-3-O-[(R)-3-hydroxymyristoyl]-N-acetylglucosamine deacetylase by Fe2+ yields a more efficient enzyme with altered ligand affinity (2010), Biochemistry, 49, 2246-2255.
Organisms: Escherichia coli
Substrates and products: UDP-3-((R)-3-hydroxytetradecanoyl)-N-acetyl-alpha-D-glucosamine + H2O -> UDP-3-((R)-3-hydroxytetradecanoyl)-alpha-D-glucosamine + acetate
Metals and ions: Fe2+ (LpxC exhibits 6-8fold higher activity with a single bound Fe2+ as the cofactor compared to Zn2+-LpxC. The catalytic metal ion bound to Fe2+-EcLpxC is five-coordinate. Both metalloenzymes have a bell-shaped dependence on pH with similar pKa values. Ligand affinity of Fe2+-LpxC compared to the Zn2+ enzyme is altered by up to 6fold. In contrast to Zn2+-LpxC, the activity of Fe2+-LpxC is redox-sensitive, and a time-dependent decrease in activity is observed under aerobic conditions); Zn2+ (LpxC exhibits 6-8fold higher activity with a single bound Fe2+ as the cofactor compared to Zn2+-LpxC. Both metalloenzymes have a bell-shaped dependence on pH with similar pKa values. Ligand affinity of Fe2+-LpxC compared to the Zn2+ enzyme is altered by up to 6fold. In contrast to Zn2+-LpxC, the activity of Fe2+-LpxC is redox-sensitive, and a time-dependent decrease in activity is observed under aerobic conditions)
KM: 0.00032 mM for UDP-3-((R)-3-hydroxytetradecanoyl)-N-acetyl-alpha-D-glucosamine (wild-type Fe2+-LpxC, pH 7.5, 30°C); 0.0005 mM for UDP-3-((R)-3-hydroxytetradecanoyl)-N-acetyl-alpha-D-glucosamine (mutant C63A Fe2+-LpxC, pH 7.5, 30°C); 0.0007 mM for UDP-3-((R)-3-hydroxytetradecanoyl)-N-acetyl-alpha-D-glucosamine (mutant C63A Zn2+-LpxC, pH 7.5, 30°C)
kcat: 1.5 s-1 for UDP-3-((R)-3-hydroxytetradecanoyl)-N-acetyl-alpha-D-glucosamine (wild-type Fe2+-LpxC, pH 7.5, 30°C); 2.1 s-1 for UDP-3-((R)-3-hydroxytetradecanoyl)-N-acetyl-alpha-D-glucosamine (mutant C63A Zn2+-LpxC, pH 7.5, 30°C); 8.83 s-1 for UDP-3-((R)-3-hydroxytetradecanoyl)-N-acetyl-alpha-D-glucosamine (mutant C63A Fe2+-LpxC, pH 7.5, 30°C)
kcat/KM: 2833 mM-1 s-1 for UDP-3-((R)-3-hydroxytetradecanoyl)-N-acetyl-alpha-D-glucosamine (mutant C63A Zn2+-LpxC, pH 7.5, 30°C); 4683 mM-1 s-1 for UDP-3-((R)-3-hydroxytetradecanoyl)-N-acetyl-alpha-D-glucosamine (wild-type Fe2+-LpxC, pH 7.5, 30°C); 16500 mM-1 s-1 for UDP-3-((R)-3-hydroxytetradecanoyl)-N-acetyl-alpha-D-glucosamine (mutant C63A Fe2+-LpxC, pH 7.5, 30°C)
Variants: C63A (mutant in which one of the ligands for the inhibitory metal binding site has been removed. The level of inhibition of C63A LpxC by metal ions is significantly reduced, consistent with the Cys63 side chain serving as a ligand for the inhibitory metal ion binding site)
Names used: LpxC

Mansoor, U.F.; Vitharana, D.; Reddy, P.A.; Daubaras, D.L.; McNicholas, P.; Orth, P.; Black, T.; Siddiqui, M.A. Design and synthesis of potent Gram-negative specific LpxC inhibitors (2011), Bioorg. Med. Chem. Lett., 21, 1155-1161.
Organisms: Escherichia coli
Inhibitors (-): 2-[[4-(diethylamino)-2-hydroxyphenyl]carbonyl]benzoic acid (compound shows good activity against Escherichia coli and Pseudomonas aeruginosa); N-[3-amino-1-(hydroxyamino)-1-oxobutan-2-yl]-4-[4-(phenylethynyl)phenyl]piperazine-1-carboxamide (compound shows good activity against Escherichia coli and Pseudomonas aeruginosa); N-[3-hydroxy-1-(hydroxyamino)-1-oxobutan-2-yl]-4-(phenylethynyl)benzamide (compound shows good activity against Escherichia coli and Pseudomonas aeruginosa); N-[3-hydroxy-1-(hydroxyamino)-1-oxobutan-2-yl]-4-[4-(phenylethynyl)phenyl]piperidine-1-carboxamide (compound shows good activity against Escherichia coli and Pseudomonas aeruginosa); N-[3-hydroxy-1-(hydroxyamino)-3-methyl-1-oxobutan-2-yl]-4-[4-(phenylethynyl)phenyl]piperazine-1-carboxamide (compound shows good activity against Escherichia coli and Pseudomonas aeruginosa)
IC50: 0.0000003 mM for N-[3-hydroxy-1-(hydroxyamino)-3-methyl-1-oxobutan-2-yl]-4-[4-(phenylethynyl)phenyl]piperazine-1-carboxamide (pH not specified in the publication, temperature not specified in the publication); 0.0000006 mM for N-[3-amino-1-(hydroxyamino)-1-oxobutan-2-yl]-4-[4-(phenylethynyl)phenyl]piperazine-1-carboxamide (pH not specified in the publication, temperature not specified in the publication); 0.000002 mM for 2-[[4-(diethylamino)-2-hydroxyphenyl]carbonyl]benzoic acid (pH not specified in the publication, temperature not specified in the publication); 0.0000024 mM for N-[3-hydroxy-1-(hydroxyamino)-1-oxobutan-2-yl]-4-(phenylethynyl)benzamide (pH not specified in the publication, temperature not specified in the publication); 0.0000138 mM for N-[3-hydroxy-1-(hydroxyamino)-1-oxobutan-2-yl]-4-[4-(phenylethynyl)phenyl]piperidine-1-carboxamide (pH not specified in the publication, temperature not specified in the publication)

Gattis, S.G.; Hernick, M.; Fierke, C.A. Active site metal ion in UDP-3-O-((R)-3-hydroxymyristoyl)-N-acetylglucosamine deacetylase (LpxC) switches between Fe(II) and Zn(II) depending on cellular conditions (2010), J. Biol. Chem., 285, 33788-33796.
Organisms: Escherichia coli
Metals and ions: Fe2+ (the metal bound to LpxC purified from Escherichia coli grown in minimal medium is mainly Fe(II). However, the ratio of iron/zinc bound to LpxC varies with the metal content of the medium. Fe(II) is the thermodynamically favored metal cofactor for LpxC under cellular conditions, but the metal cofactor in LpxC can switch between iron and zinc in response to perturbations in available metal ions); Zn2+ (the metal bound to LpxC purified from Escherichia coli grown in minimal medium is mainly Fe(II). However, the ratio of iron/zinc bound to LpxC varies with the metal content of the medium. The metal cofactor in LpxC can switch between iron and zinc in response to perturbations in available metal ions)
Cloning: expression in Escherichia coli
Purification: pulldown method to rapidly purify tagged LpxC under anaerobic conditions

Murphy-Benenato, K.; Olivier, N.; Choy, A.; Ross, P.; Miller, M.; Thresher, J.; Gao, N.; Hale, M. Synthesis, structure, and SAR of tetrahydropyran-based LpxC inhibitors (2014), ACS Med. Chem. Lett., 5, 1213-1218A.
Organisms: Aquifex aeolicus, Escherichia coli, Escherichia coli W3110 / ATCC 27325, Pseudomonas aeruginosa
Protein: lpxC (O67648) (gene lpxC) [Aquifex aeolicus]; gene lpxC [Escherichia coli, Escherichia coli W3110 / ATCC 27325, Pseudomonas aeruginosa]
Natural substrates and products: UDP-3-O-[(3R)-3-hydroxymyristoyl]-N-acetyl-alpha-D-glucosamine + H2O <=> UDP-3-O-[(3R)-3-hydroxymyristoyl]-alpha-D-glucosamine + acetate [Escherichia coli, Pseudomonas aeruginosa, Aquifex aeolicus, Escherichia coli W3110 / ATCC 27325]
Substrates and products: UDP-3-O-[(3R)-3-hydroxymyristoyl]-N-acetyl-alpha-D-glucosamine + H2O <=> UDP-3-O-[(3R)-3-hydroxymyristoyl]-alpha-D-glucosamine + acetate (product: the product diphosphate group covalently links to the glucosamine directly interacted with Lys227 and a protein loop between beta6' and alpha2' of domain II) [Aquifex aeolicus]
Inhibitors (-): 4-({4-[(2R,6S)-2,6-dimethylmorpholin-4-yl]phenoxy}methyl)-N-hydroxyoxane-4-carboxamide [Aquifex aeolicus, Escherichia coli, Pseudomonas aeruginosa]; 4-({4-[(4-{[(2R,6S)-2,6-dimethylmorpholin-4-yl]methyl}phenyl)ethynyl]phenoxy}methyl)-N-hydroxyoxane-4-carboxamide [Aquifex aeolicus, Escherichia coli, Pseudomonas aeruginosa]; 4-({[4-(4-chlorophenoxy)phenyl]sulfanyl}methyl)-N-hydroxyoxane-4-carboxamide [Aquifex aeolicus, Escherichia coli, Pseudomonas aeruginosa]; 4-[(4-{2-[(dimethylamino)methyl]morpholin-4-yl}phenoxy)methyl]-N-hydroxyoxane-4-carboxamide [Aquifex aeolicus, Escherichia coli, Pseudomonas aeruginosa]; 4-[(4-{[4-({2-[(dimethylamino)methyl]morpholin-4-yl}methyl)phenyl]ethynyl}phenoxy)methyl]-N-hydroxyoxane-4-carboxamide [Aquifex aeolicus, Escherichia coli, Pseudomonas aeruginosa]; 4-{[4-(4-acetylpiperazin-1-yl)phenoxy]methyl}-N-hydroxyoxane-4-carboxamide [Aquifex aeolicus, Escherichia coli, Pseudomonas aeruginosa]; 4-{[4-({4-[(4-acetylpiperazin-1-yl)methyl]phenyl}ethynyl)phenoxy]methyl}-N-hydroxyoxane-4-carboxamide [Aquifex aeolicus, Escherichia coli, Pseudomonas aeruginosa]; synthesis, structure, structure-activity relationship, and inhibitory potencies of tetrahydropyran-based LpxC inhibitors, overview [Aquifex aeolicus, Escherichia coli, Pseudomonas aeruginosa]; N,4-dihydroxy-1-{[4-({4-[(morpholin-4-yl)methyl]phenyl}ethynyl)phenoxy]methyl}cyclohexane-1-carboxamide [Aquifex aeolicus, Escherichia coli, Pseudomonas aeruginosa]; N-hydroxy-4-({4-[(4-{[4-(propan-2-yl)piperazin-1-yl]methyl}phenyl)ethynyl]phenoxy}methyl)oxane-4-carboxamide [Aquifex aeolicus, Escherichia coli, Pseudomonas aeruginosa]; N-hydroxy-4-({4-[4-(propan-2-yl)piperazin-1-yl]phenoxy}methyl)oxane-4-carboxamide [Aquifex aeolicus, Escherichia coli, Pseudomonas aeruginosa]; N-hydroxy-4-({[4-({4-[(morpholin-4-yl)methyl]phenyl}ethynyl)phenyl]sulfanyl}methyl)oxane-4-carboxamide [Aquifex aeolicus, Escherichia coli, Pseudomonas aeruginosa]; N-hydroxy-4-methoxy-1-{[4-({4-[(morpholin-4-yl)methyl]phenyl}ethynyl)phenoxy]methyl}cyclohexane-1-carboxamide [Aquifex aeolicus, Escherichia coli, Pseudomonas aeruginosa]; N-hydroxy-4-[(4-{4-[2-(morpholin-4-yl)ethyl]piperazin-1-yl}phenoxy)methyl]oxane-4-carboxamide [Aquifex aeolicus, Escherichia coli, Pseudomonas aeruginosa]; N-hydroxy-4-[(4-{[4-({4-[2-(1H-imidazol-1-yl)ethyl]piperazin-1-yl}methyl)phenyl]ethynyl}phenoxy)methyl]oxane-4-carboxamide [Aquifex aeolicus, Escherichia coli, Pseudomonas aeruginosa]; N-hydroxy-4-[(4-{[4-({4-[2-(morpholin-4-yl)-2-oxoethyl]piperazin-1-yl}methyl)phenyl]ethynyl}phenoxy)methyl]oxane-4-carboxamide [Aquifex aeolicus, Escherichia coli, Pseudomonas aeruginosa]; N-hydroxy-4-[(4-{[4-({4-[2-(morpholin-4-yl)ethyl]piperazin-1-yl}methyl)phenyl]ethynyl}phenoxy)methyl]oxane-4-carboxamide [Aquifex aeolicus, Escherichia coli, Pseudomonas aeruginosa]; N-hydroxy-4-[(4-{[4-({[(4-methoxyphenyl)methyl]amino}methyl)phenyl]ethynyl}phenoxy)methyl]oxane-4-carboxamide [Aquifex aeolicus, Escherichia coli, Pseudomonas aeruginosa]; N-hydroxy-4-{[4-({4-[(4-methylpiperazin-1-yl)methyl]phenyl}ethynyl)phenoxy]methyl}oxane-4-carboxamide [Aquifex aeolicus, Escherichia coli, Pseudomonas aeruginosa]; N-hydroxy-4-{[4-({4-[(morpholin-4-yl)methyl]phenyl}ethynyl)benzene-1-sulfinyl]methyl}oxane-4-carboxamide [Aquifex aeolicus, Escherichia coli, Pseudomonas aeruginosa]; N-hydroxy-4-{[4-({4-[(morpholin-4-yl)methyl]phenyl}ethynyl)phenoxy]methyl}oxane-4-carboxamide [Aquifex aeolicus, Escherichia coli, Pseudomonas aeruginosa]; N-[(2S,3R)-3-hydroxy-1-(hydroxyamino)-1-oxobutan-2-yl]-4-({4-[(morpholin-4-yl)methyl]phenyl}ethynyl)benzamide [Aquifex aeolicus, Escherichia coli, Pseudomonas aeruginosa]; RS-130830 [Aquifex aeolicus, Escherichia coli, Pseudomonas aeruginosa]
Function: cocrystal structure of Aquifex aeolicus LpxC with bound UDP-3-O-(acyl)-glucosamine and Pseudomonas aeruginosa with bound 27b docking model, overview [Pseudomonas aeruginosa]; cocrystal structure of Aquifex aeolicus LpxC with bound UDP-3-O-(acyl)-glucosamine and Pseudomonas. aeruginosa with bound 27b docking model, overview [Aquifex aeolicus]
Crystal structure: Aquifex aeolicus LpxC with bound UDP-3-O-(acyl)-glucosamine and with 2 and 9, X-ray diffraction structure determination and analysis. Cocrystal structure of Aquifex aeolicus LpxC with bound product UDP-3-O-(acyl)-glucosamine and Pseudomonas aeruginosa with bound 27b docking model, overview [Aquifex aeolicus]; X-ray diffraction structure determination and analysis [Pseudomonas aeruginosa]
Names used: LpxC [Escherichia coli, Pseudomonas aeruginosa, Aquifex aeolicus]; UDP-3-O-(acyl)-N-acetylglucosamine deacetylase [Escherichia coli, Pseudomonas aeruginosa, Aquifex aeolicus]

Clayton, G.M.; Klein, D.J.; Rickert, K.W.; Patel, S.B.; Kornienko, M.; Zugay-Murphy, J.; Reid, J.C.; Tummala, S.; Sharma, S.; Singh, S.B.; Miesel, L.; Lumb, K.J.; Soisson, S.M. Structure of the bacterial deacetylase LpxC bound to the nucleotide reaction product reveals mechanisms of oxyanion stabilization and proton transfer (2013), J. Biol. Chem., 288, 34073-34080.
Organisms: Escherichia coli
Protein: gene lpxC
Natural substrates and products: UDP-3-O-[(3R)-3-hydroxymyristoyl]-N-acetyl-alpha-D-glucosamine + H2O <=> UDP-3-O-[(3R)-3-hydroxymyristoyl]-alpha-D-glucosamine + acetate
Substrates and products: analysis of recognition of substrates and products by the enzyme, phosphate binding is stabilized by the catalytic Zn2+ and an extensive network of hydrogen bonds to key active site residues and myr-UDP-GlcN, overview; UDP-3-O-[(3R)-3-hydroxymyristoyl]-N-acetyl-alpha-D-glucosamine + H2O <=> UDP-3-O-[(3R)-3-hydroxymyristoyl]-alpha-D-glucosamine + acetate (via tetrahedral transition state)
Metals and ions: metal-dependent enzyme; Zn2+ (catalytic Zn2+)
Inhibitors (-): (2R)-N-hydroxy-2-[(naphthalene-2-sulfonyl)methyl]-3-(naphthalen-2-yl)propanamide; 1,5-anhydro-2-deoxy-2-[(2Z)-2-hydroxy-2-(hydroxyimino)ethyl]-3-O-tetradecanoyl-L-mannitol; structure-guided drug discovery of broad spectrum Gram-negative antibiotics, overview; N-[(2S,3R)-3-hydroxy-1-(hydroxyamino)-1-oxobutan-2-yl]-4-(4-phenylbuta-1,3-diyn-1-yl)benzamide; N-[(2S,3R)-3-hydroxy-1-(hydroxyamino)-1-oxobutan-2-yl]-4-({4-[(morpholin-4-yl)methyl]phenyl}ethynyl)benzamide
Function: metabolism (LpxC enzyme catalyzes the committed step of lipopolysaccharide biosynthesis); physiological function (LpxC is a metal-dependent deacetylase essential for lipopolysaccharide biosynthesis)
Variants: C125S (site-directed mutagenesis, crystal structure analysis)
Crystal structure: purified enzyme mutant C125S in complex with product UDP-(3-O-(R-3-hydroxymyristoyl))-glucosamine, hanging-drop vapor diffusion, mixing of 12 mg/ml protein in 20 mM HEPES, pH 7.0, 50 mM NaCl, and 0.5 mM zinc sulfate, with reservori solution containing 0.4 M NaH2PO4, 0.8 M K2HPO4, 0.2 M CAPS, pH 10.5, 50mM Li2SO4, 20°C, 3 days, X-ray diffraction structure determination and analysis at 2.59 A resolution, modeling
Application: drug development (the enzyme is a promising target for antibacterial drug development, structure-guided drug discovery of broad spectrum Gram-negative antibiotics)
Names used: LpxC

Tomaras, A.; McPherson, C.; Kuhn, M.; Carif, A.; Mullins, L.; George, D.; Desbonnet, C.; Eidem, T.; Montgomery, J.; Brown, M.; Reilly, U.; Miller, A.; O'Donnell, J. LpxC Inhibitors as new antibacterial agents and tools for studying regulation of lipid a biosynthesis in Gram-negative pathogens (2014), mBio, 5, e01551-14.
Organisms: Acinetobacter baumannii, Klebsiella pneumoniae, Pseudomonas aeruginosa
Protein: different isolates, gene lpxC [Acinetobacter baumannii, Klebsiella pneumoniae]; and different isolates, gene lpxC [Pseudomonas aeruginosa]
Inhibitors (-): (2R)-4-([1,1'-biphenyl]-4-yl)-N-hydroxy-2-(methanesulfonyl)-2-methylbutanamide [Acinetobacter baumannii, Klebsiella pneumoniae, Pseudomonas aeruginosa]; (2R)-4-[4-(2-fluoro-4-methoxyphenyl)-2-oxopyridin-1(2H)-yl]-N-hydroxy-2-(methanesulfonyl)-2-methylbutanamide [Acinetobacter baumannii, Klebsiella pneumoniae, Pseudomonas aeruginosa]; (2R)-N-hydroxy-2-(methanesulfonyl)-2-methyl-4-(2-oxo-4-phenylpyridin-1(2H)-yl)butanamide [Acinetobacter baumannii, Klebsiella pneumoniae, Pseudomonas aeruginosa]; meropenem [Acinetobacter baumannii, Klebsiella pneumoniae, Pseudomonas aeruginosa]; evaluation of LpxC inhibitors that are potent and rapidly bactericidal against multiple Gram-negative species, overview [Acinetobacter baumannii, Klebsiella pneumoniae, Pseudomonas aeruginosa]; N-[(2S,3R)-3-hydroxy-1-(hydroxyamino)-1-oxobutan-2-yl]-4-({4-[(morpholin-4-yl)methyl]phenyl}ethynyl)benzamide [Acinetobacter baumannii, Klebsiella pneumoniae, Pseudomonas aeruginosa]
IC50: 0.000000069 mM for (2R)-4-[4-(2-fluoro-4-methoxyphenyl)-2-oxopyridin-1(2H)-yl]-N-hydroxy-2-(methanesulfonyl)-2-methylbutanamide (pH 7.4, 37°C) [Klebsiella pneumoniae]; 0.00000068 mM for (2R)-N-hydroxy-2-(methanesulfonyl)-2-methyl-4-(2-oxo-4-phenylpyridin-1(2H)-yl)butanamide (pH 7.4, 37°C) [Klebsiella pneumoniae]; 0.000001 mM for (2R)-4-([1,1'-biphenyl]-4-yl)-N-hydroxy-2-(methanesulfonyl)-2-methylbutanamide (pH 7.4, 37°C) [Klebsiella pneumoniae]; 0.0000011 mM for (2R)-4-[4-(2-fluoro-4-methoxyphenyl)-2-oxopyridin-1(2H)-yl]-N-hydroxy-2-(methanesulfonyl)-2-methylbutanamide (wild-type, pH 7.4, 37°C) [Pseudomonas aeruginosa]; 0.0000014 mM for (2R)-4-([1,1'-biphenyl]-4-yl)-N-hydroxy-2-(methanesulfonyl)-2-methylbutanamide (wild-type, pH 7.4, 37°C) [Pseudomonas aeruginosa]; 0.0000021 mM for (2R)-4-[4-(2-fluoro-4-methoxyphenyl)-2-oxopyridin-1(2H)-yl]-N-hydroxy-2-(methanesulfonyl)-2-methylbutanamide (mutant M62R, pH 7.4, 37°C) [Pseudomonas aeruginosa]; 0.0000028 mM for (2R)-N-hydroxy-2-(methanesulfonyl)-2-methyl-4-(2-oxo-4-phenylpyridin-1(2H)-yl)butanamide (mutant M62R, pH 7.4, 37°C) [Pseudomonas aeruginosa]; 0.0000036 mM for (2R)-N-hydroxy-2-(methanesulfonyl)-2-methyl-4-(2-oxo-4-phenylpyridin-1(2H)-yl)butanamide (wild-type, pH 7.4, 37°C) [Pseudomonas aeruginosa]; 0.0000079 mM for (2R)-4-([1,1'-biphenyl]-4-yl)-N-hydroxy-2-(methanesulfonyl)-2-methylbutanamide (mutant M62R, pH 7.4, 37°C) [Pseudomonas aeruginosa]; 0.000041 mM for (2R)-4-([1,1'-biphenyl]-4-yl)-N-hydroxy-2-(methanesulfonyl)-2-methylbutanamide (pH 7.4, 37°C) [Acinetobacter baumannii]; 0.00011 mM for (2R)-N-hydroxy-2-(methanesulfonyl)-2-methyl-4-(2-oxo-4-phenylpyridin-1(2H)-yl)butanamide (pH 7.4, 37°C) [Acinetobacter baumannii]; 0.000183 mM for (2R)-4-[4-(2-fluoro-4-methoxyphenyl)-2-oxopyridin-1(2H)-yl]-N-hydroxy-2-(methanesulfonyl)-2-methylbutanamide (pH 7.4, 37°C) [Acinetobacter baumannii]
pH optimum: 7.4 (assay at) [Pseudomonas aeruginosa, Klebsiella pneumoniae, Acinetobacter baumannii]
Temperature optimum: 37 °C (assay at) [Pseudomonas aeruginosa, Klebsiella pneumoniae, Acinetobacter baumannii]
Names used: LpxC [Pseudomonas aeruginosa, Klebsiella pneumoniae, Acinetobacter baumannii]

Gao, N.; McLeod, S.; Hajec, L.; Olivier, N.; Lahiri, S.; Prince, D.; Thresher, J.; Ross, P.; Whiteaker, J.; Doig, P.; Li, A.; Hill, P.; Cornebise, M.; Reck, F.; Hale, M. Overexpression of Pseudomonas aeruginosa LpxC with its inhibitors in an acrB-deficient Escherichia coli strain (2014), Protein Expr. Purif., 104, 57-64.
Organisms: Pseudomonas aeruginosa
Protein: lpxC (P47205) (gene envA or lpxC)
Metals and ions: Zn2+ (zinc-dependent metalloamidase, binding structure analysis from crystal structure)
Inhibitors (-): (2R)-N-hydroxy-2-(methanesulfonyl)-2-methyl-4-(4-oxo-7-phenylquinazolin-3(4H)-yl)butanamide; 6-(1H-benzimidazol-1-yl)-N-hydroxy-5-[4-([6-[(4-methylpiperazin-1-yl)methyl]pyridin-3-yl]ethynyl)phenyl]pyridine-3-carboxamide (crystal structure of inhibitor B bound to the enzyme); structure-based drug design, inhibitor binding structures, overview; N-hydroxy-6-(1H-imidazol-1-yl)-5-[4-([6-[(4-methylpiperazin-1-yl)methyl]pyridin-3-yl]ethynyl)phenyl]pyridine-3-carboxamide; N-[(2S,3R)-3-hydroxy-1-(hydroxyamino)-1-oxobutan-2-yl]-4-([6-[(morpholin-4-yl)methyl]pyridin-3-yl]ethynyl)benzamide
IC50: 0.00000023 mM for (2R)-N-hydroxy-2-(methanesulfonyl)-2-methyl-4-(4-oxo-7-phenylquinazolin-3(4H)-yl)butanamide (pH and temperature not specified in the publication); 0.00000048 mM for 6-(1H-benzimidazol-1-yl)-N-hydroxy-5-[4-([6-[(4-methylpiperazin-1-yl)methyl]pyridin-3-yl]ethynyl)phenyl]pyridine-3-carboxamide (pH and temperature not specified in the publication); 0.00000063 mM for N-[(2S,3R)-3-hydroxy-1-(hydroxyamino)-1-oxobutan-2-yl]-4-([6-[(morpholin-4-yl)methyl]pyridin-3-yl]ethynyl)benzamide (pH and temperature not specified in the publication); 0.00000064 mM for N-hydroxy-6-(1H-imidazol-1-yl)-5-[4-([6-[(4-methylpiperazin-1-yl)methyl]pyridin-3-yl]ethynyl)phenyl]pyridine-3-carboxamide (pH and temperature not specified in the publication)
Function: metabolism (the enzyme catalyzes the first committed step of biosynthesis of lipid A)
Variants: C40S (site-directed mutagenesis, crystal structure analysis); LpxC binding to the inhibitor increases protein solubility, shortens crystallization time and leads to a high-resolution crystal structure, to reduce the amount of compound needed, an overexpression strain of Escherichia coli is created lacking acrB, a critical component of the major efflux pump
Subunits: monomer (1 * 33107, recombinant enzyme, mass spectrometry)
Molecular weight: 29000 Da (recombinant enzyme, gel filtration); 33107 Da (1 * 33107, recombinant enzyme, mass spectrometry)
Crystal structure: purified recombinant truncated enzyme mutant C40S in complex with inhibitor B, sitting drop vapor diffusion method, 2 days to 4 months, X-ray diffraction structure determination and analysis at 2.06 A resolution, molecular replacement, LpxC binding to the inhibitor increases protein solubility, shortens crystallization time and leads to a high-resolution crystal structure, to reduce the amount of compound needed, an overexpression strain of Escherichia coli is created lacking acrB, a critical component of the major efflux pump
Cloning: gene envA or lpxC, functional overexpression of the first 299 amino acids out of 303 of enzyme mutant C40S in an Escherichia coli strain BL21(DE3) pLysS, and with its inhibitors in the acrB-deficient variant strain BL21(DE3) DELTAacrB pLysS or ARC5329
Purification: recombinant truncated enzyme mutant C40S from Escherichia coli by anion exchange and hydrophobic interaction chromatography, ultrafiltration, and gel filtration. The inhibitors remain bound to LpxC throughout purification
Application: drug development (the enzyme is a target for antibiotic therapy and structure-based drug design); pharmacology (the enzyme is a target for antibiotic therapy and structure-based drug design)
Names used: LpxC; UDP-3-O-(R-3-hydroxymyristoyl)-N-acetylglucosamine deacetylase